Atp2a1 (MGI:MGI:105058)
Organism: Mus musculus
Type: Gene Ontology causal activity model

Annotated activities:
- Atp2a1 has P-type calcium transporter activity [sequence orthology: GO_REF:0000008]
- Atp2a1 acts causally upstream of or within calcium ion transport [sequence orthology: GO_REF:0000008]
- Atp2a1 acts causally upstream of or within regulation of muscle contraction [author statement supported by traceable reference: PMID 11784029]
- Atp2a1 has protein binding; input Mrln [physical interaction: PMID 25640239]
Other statements:
- Atp2a1 (located in sarcoplasmic reticulum membrane) [direct assay: PMID 25640239]
- Atp2a1 (located in sarcoplasmic reticulum) [direct assay: PMID 11784029]